Pathway: pyridoxal 5'-phosphate salvage
Organism: Mycobacterium tuberculosis (strain CDC 1551 / Oshkosh)

Class: Cofactor metabolism

Sub-pathway: pyridoxal 5'-phosphate from pyridoxamine 5'-phosphate
Step 1 of 1: Pyridoxine/pyridoxamine 5'-phosphate oxidase, gene pdxH (MT2682), UniProt P9WIJ0, EC 1.4.3.5
  pyridoxamine 5'-phosphate + O2 + H2O = pyridoxal 5'-phosphate + H2O2 + NH4(+) [RHEA:15817]
  pyridoxine 5'-phosphate + O2 = pyridoxal 5'-phosphate + H2O2 [RHEA:15149]
  Cofactors: FMN
  Evidence for the pathway: by sequence model

Sub-pathway: pyridoxal 5'-phosphate from pyridoxine 5'-phosphate
Step 1 of 1: Pyridoxine/pyridoxamine 5'-phosphate oxidase, gene pdxH (MT2682), UniProt P9WIJ0, EC 1.4.3.5
  pyridoxamine 5'-phosphate + O2 + H2O = pyridoxal 5'-phosphate + H2O2 + NH4(+) [RHEA:15817]
  pyridoxine 5'-phosphate + O2 = pyridoxal 5'-phosphate + H2O2 [RHEA:15149]
  Cofactors: FMN
  Evidence for the pathway: by sequence model
